Proposed mechanism by which gremlin regulates EMT and ECM protein expression in LECs
Gremlin is a potential target for posterior capsular opacification. Bo Ma, et al. Cell Cycle. 2019;18(15):1714-1726. PMC6649605, F8

Schematic diagram of the proposed mechanism by which gremlin regulates EMT and ECM protein expression in LECs. The expression level of gremlin was increased in the aqueous humor after cataract surgery. Gremlin promoted EMT and ECM synthesis by activating the Smad2/3, ERK and AKT signaling pathways and suppressing the BMPs/Smad1/5 signaling pathway. Accumulation of EMT and ECM proteins led to the development of PCO.

Candidate Homo sapiens genes, from OCR of the figure and alias matching: SMAD2, SMAD3, SMAD4, SMAD5, SMAD1
